B9D2 (Homo sapiens): relations recorded in Comparative Toxicogenomics Database

B9D2 is affected by Arsenic [PMID 25304211]; Delta(9)-tetrahydrocannabinol [PMID 29691375]; benzo[a]pyrene [PMID 27901495]; rotenone [PMID 29955902]; temozolomide [PMID 31758290].